Depiction of the PI3K pathway where the binding of IGF/EGF to EGFR/IGFR triggers autophosphorylation
The Potential of Phytochemicals to Overcome Multidrug Resistance in Metastatic Melanoma. Jacqueline Maphutha, et al. Chem Biodivers. 2025 Nov 21;23(1). PMC12761366, F3

Depiction of the PI3K pathway where the binding of IGF/EGF to EGFR/IGFR triggers autophosphorylation. The IRS1 adapter protein binds to the phosphotyrosine residue thereby recruiting PI3K. PI3K comprises of a p85 regulatory subunit and p110 catalytic subunit. The recruitment of the SHC‐Grb2‐SOS domain to the phosphotyrosine residue facilitates the recruitment of GEFs that convert RAS‐GDP to RAS‐GTP. RAS‐GTP activates p110 which activates PDK1 and PDK2. PDK1 activates Akt (comprising of a threonine (T308) and serine (S473) subunit which regulates various processes such as apoptosis through FOXO‐1. The conversion of PIP2 to PIP3 is regulated by the tumor suppressor, PTEN. Akt, protein kinase B; CREB, cAMP response element binding protein; EGF, epidermal growth factor; EGFR, epidermal growth factor receptor; FOXO‐1: forkhead box 1; GEF, guanine nucleotide exchange factors; Grb2, growth factor receptor bound protein 2; IGF, insulin growth factor; IGFR, insulin growth factor receptor; IRS1, insulin receptor substrate 1; MDM2, mouse double minute 2 homolog; mTOR, mechanistic target of rapamycin; NF‐κB, nuclear factor kappa B; p53, tumor suppressor protein p53; PDK1, 3‐phosphoinsositide‐dependent protein kinase 1; PI3K, phosphatidylinositol‐3‐kinase; PIP2, phosphatidylinositol 4,5‐bisphosphate; PIP3, phosphatidylinositol 3,4,5‐triphosphate; PTEN, phosphate tensin homolog; RAS‐GDP, rat sarcoma virus bound to guanosine diphosphate; RAS‐GTP, rat sarcoma virus bound to guanosine triphosphate; SHC, Src homology domain; SOS, son of sevenless

Automatic matches of the figure's words to Homo sapiens gene names (unchecked): GRB2, PTEN, PDK2, PDK1, MTOR, MDM2
